Organism: Homo sapiens
Specific function: Stabilizer subunit of the dolichol-phosphate-mannose synthase complex.

## Reactions
reaction R01009 (experimental data)

## Pathways
N-Glycan biosynthesis (map00510)

## Associated metabolites
Guanosine diphosphate mannose; Dolichol-20; Guanosine diphosphate; Dolichyl phosphate D-mannose

## Gene Ontology
Biological process: protein C-linked glycosylation via 2'-alpha-mannosyl-L-tryptophan; regulation of protein stability; protein O-linked mannosylation; C-terminal protein lipidation; GPI anchor biosynthetic process; protein N-linked glycosylation via asparagine; dolichol-linked oligosaccharide biosynthetic process
Cellular component: integral to endoplasmic reticulum membrane; dolichol-phosphate-mannose synthase complex

Protein: Dolichol-phosphate mannosyltransferase subunit 3 (gene DPM3, UniProt Q9P2X0, HMDBP11714); also called DPM synthase complex subunit 3, Dolichol-phosphate mannose synthase subunit 3, Dolichyl-phosphate beta-D-mannosyltransferase subunit 3, Mannose-P-dolichol synthase subunit 3, Prostin-1, MPD synthase subunit 3